Slamf8
Organism: Mus musculus
Protein name: SLAM family member 8

Ligands in cell-cell communication lists:
Slamf8 (SLAM family member 8): listed by ConnectomeDB2025; PMID 25799045